Pathway: urea cycle
Organism: Sus scrofa (Pig)

Class: Nitrogen metabolism

Sub-pathway: L-citrulline from L-ornithine and carbamoyl phosphate
Step 1 of 1: Ornithine transcarbamylase, mitochondrial, gene OTC, UniProt O19072, EC 2.1.3.3
  L-citrulline + phosphate + H(+) => carbamoyl phosphate + L-ornithine [RHEA:19513]
  Regulation: Negatively regulated by lysine acetylation.
  Location: Mitochondrion matrix
  Evidence for the pathway: by similarity

Sub-pathway: L-ornithine and urea from L-arginine
Step 1 of 1: Arginase-1, gene ARG1, UniProt Q95JC8, EC 3.5.3.1
  L-arginine + H2O = urea + L-ornithine [RHEA:20569]
  Cofactors: Mn(2+)
  Location: Cytoplasm, cytosol. Cytoplasmic granule
  Evidence for the pathway: by similarity
